MNXR188938: Testosterone sulfotransferase

Reaction: adenosine 3',5'-bisphosphate + testosterone 17-sulfate + H(+) = 3'-phosphoadenylyl sulfate + testosterone
Mass and charge balanced.
Compounds:
- adenosine 3',5'-bisphosphate (MNXM1103458; chebi:58343), C10H11N5O10P2, charge -4, SMILES NC1=NC=NC2=C1N=CN2[C@@H]1O[C@H](COP(=O)([O-])[O-])[C@@H](OP(=O)([O-])[O-])[C@H]1O
- testosterone 17-sulfate (MNXM12985; chebi:190489), C19H27O5S, charge -1, SMILES C[C@]12CC[C@H]3[C@@H](CCC4=CC(=O)CC[C@@]43C)[C@@H]1CC[C@@H]2OS(=O)(=O)[O-]
- H(+) (MNXM1; mnx:PROTON), H, charge 1, SMILES [H+]
- 3'-phosphoadenylyl sulfate (MNXM1104555; chebi:58339), C10H11N5O13P2S, charge -4, SMILES NC1=NC=NC2=C1N=CN2[C@@H]1O[C@H](COP(=O)([O-])OS(=O)(=O)[O-])[C@@H](OP(=O)([O-])[O-])[C@H]1O
- testosterone (MNXM1363892; chebi:17347), C19H28O2, charge 0, SMILES C[C@]12CC[C@H]3[C@@H](CCC4=CC(=O)CC[C@@]43C)[C@@H]1CC[C@@H]2O
EC numbers: 2.8.2.15 (steroid sulfotransferase)

The same reaction in each source database:
- BiGG TSTSTERONESULT (Testosterone sulfotransferase): H+ + Adenosine 3',5'-bisphosphate + Tststerones c = 3'-Phosphoadenylyl sulfate + Tststerone c
- MetaCyc RXN-20217: 3'-phosphoadenylyl-sulfate + testosterone => adenosine 3',5'-bisphosphate + testosterone sulfate + H+
- VMH TSTSTERONESULT: Phosphoadenosine phosphosulfate + testosterone => h + adenosine 3,5-bismonophosphate(4-) + testosterone sulfate
